Organism: Homo sapiens

Subunits:
Bromodomain-containing protein 4 (BRD4, UniProt O60885). Chromatin reader protein that recognizes and binds acetylated histones and plays a key role in transmission of epigenetic memory across cell divisions and transcription regulation. Remains associated with acetylated chromatin throughout the entire cell cycle and provides epigenetic memory for postmitotic G1 gene transcription by preserving acetylated chromatin status and maintaining high-order chromatin structure. During interphase, plays a key role in regulating the transcription of signal-inducible genes by associating with the P-TEFb complex and recruiting it to promoters: BRD4 is required to form the transcriptionally active P-TEFb complex by displacing negative regulators such as HEXIM1 and 7SKsnRNA complex from P-TEFb, thereby transforming it into an active form that can then phosphorylate the C-terminal domain (CTD) of RNA polymerase II. Promotes phosphorylation of 'Ser-2' of the C-terminal domain (CTD) of RNA polymerase II. According to a report, directly acts as an atypical protein kinase and mediates phosphorylation of 'Ser-2' of the C-terminal domain (CTD) of RNA polymerase II; these data however need additional evidences in vivo (PubMed:22509028). In addition to acetylated histones, also recognizes and binds acetylated RELA, leading to further recruitment of the P-TEFb complex and subsequent activation of NF-kappa-B. Also acts as a regulator of p53/TP53-mediated transcription: following phosphorylation by CK2, recruited to p53/TP53 specific target promoters.
Replication factor C subunit 1 (RFC1, UniProt P35251)
Replication factor C subunit 2 (RFC2, UniProt P35250). The elongation of primed DNA templates by DNA polymerase delta and epsilon requires the action of the accessory proteins proliferating cell nuclear antigen (PCNA) and activator 1. This subunit binds ATP (By similarity).
Replication factor C subunit 3 (RFC3, UniProt P40938). The elongation of primed DNA templates by DNA polymerase delta and epsilon requires the action of the accessory proteins proliferating cell nuclear antigen (PCNA) and activator 1.
Replication factor C subunit 4 (RFC4, UniProt P35249). The elongation of primed DNA templates by DNA polymerase delta and epsilon requires the action of the accessory proteins proliferating cell nuclear antigen (PCNA) and activator 1. This subunit may be involved in the elongation of the multiprimed DNA template.
Replication factor C subunit 5 (RFC5, UniProt P40937). The elongation of primed DNA templates by DNA polymerase delta and epsilon requires the action of the accessory proteins proliferating cell nuclear antigen (PCNA) and activator 1.

Enzyme or complex: BRD4-RFC complex